Type: complex
Organism: Homo sapiens

Curated causal relations that act on it:
1. CASP2 (Caspase-2) is a component of [this complex]; regulator modified by cleavage:Asp347.
  Evidence (PMID 21828056): Like other caspases, caspase-2 is synthesized as an inactive zymogen. The zymogen sequence includes a long prodomain containing a CARD followed by a large domain, a linker, and a small domain. Caspase-2 undergoes autocatalytic activation to remove the prodomain and linker region to generate a stable dimer consisting of the large subunit (p19) and the small subunit (p12). This p19/p12 dimer self-associates to form the active caspase-2

Regulated entity: Caspase 2 complex
Identifier: SIGNOR-C227
Members: CASP2